SynGO synapse annotation of Cltc
GO-CAM causal activity model. Organism: Rattus norvegicus.
Rationale: Clathrin-coated vesicles (CCVs), which by nature are coated with the annotated protein, clathrin heavy chain (CHC), are purified from pre-synaptic nerve terminals. The authors demonstrate in figure 2 that the CCVs are from the pre-synaptic compartment because they require osmotic shock to be released (because they are trapped in intact synaptosomes) whereas CCVs from other parts of the cell, including the post-synapse, would not require this treatment. In figure 4 the authors demonstrate by coomassie staining and western blot that the CCVs are highly enriched in CHC and multiple synaptic vesicle (SV) proteins, clearly indicating that CCVs are involved in SV recycling. Figure 7 uses immuno-electron microscopy to demonstrate that CCVs isolated from the pre-synaptic compartment and whole brain show very similar levels of staining for the SV protein synaptophysin, indicating that the major localization of CHC in brain is on CCVs that recycle SVs. 22/5/2017 Pim - I agree with the expert. The vesicles isolated from synaptosomes are (i) shown to contain CHC and (ii) show to be SV's because containing typical SV proteins.. Experimental description: "Starting from a preparation of purified nerve terminals obtained from rat brain.." from abstract

Annotated activities:
1. activity of Cltc [cell fractionation, immunodetection assay, qualitative western immunoblotting: PMID 1325974]
   occurs in: extrinsic component of synaptic vesicle membrane (part of brain) [PMID 1325974]

Gene products: Cltc